Organism: Homo sapiens

Regulation collected from pathway and interaction resources:
1. Signalling regulators without a cited paper, each activates [this complex]: CETN2+RAD23A+RAD23B+XPC [KEGG-MEDICUS]

Intercellular roles and location: intracellular

Target: CETN2+XPC
Identifier: complex of P41208_Q01831